Curated chemical-gene interactions, Comparative Toxicogenomics Database (part 2 of 3)
Organism: Rattus norvegicus

- Quercetin inhibits the reaction [the compound results in increased expression of IL6 mRNA] (PMID 38246289)
- Resveratrol affects the reaction [the compound results in increased expression of IL6 mRNA] (PMID 15734790)
- Sulfasalazine inhibits the reaction [the compound results in increased expression of IL6 protein] (PMID 29731490)
- the compound inhibits the reaction [Glucose results in increased expression of INS2 mRNA alternative form] (PMID 22558381)
- the compound inhibits the reaction [Glucose results in increased expression of MAFA mRNA] (PMID 22558381)
- 7-(2-(cyclopropylmethoxy)-6-hydroxyphenyl)-5-(3-piperidinyl)-1,4-dihydro-2H-pyrido(2,3-d)(1,3)oxazin-2-one inhibits the reaction [the compound results in increased phosphorylation of MAPK1 protein] (PMID 20190013)
- celastrol inhibits the reaction [the compound results in increased phosphorylation of MAPK1 protein] (PMID 36827925)
- 7-(2-(cyclopropylmethoxy)-6-hydroxyphenyl)-5-(3-piperidinyl)-1,4-dihydro-2H-pyrido(2,3-d)(1,3)oxazin-2-one inhibits the reaction [the compound results in increased phosphorylation of MAPK3 protein] (PMID 20190013)
- celastrol inhibits the reaction [the compound results in increased phosphorylation of MAPK3 protein] (PMID 36827925)
- celastrol inhibits the reaction [the compound results in increased phosphorylation of MAPK8 protein] (PMID 36827925)
- Budesonide inhibits the reaction [the compound results in increased expression of MMP9 mRNA] (PMID 15734790)
- Resveratrol affects the reaction [the compound results in increased expression of MMP9 mRNA] (PMID 15734790)
- Budesonide inhibits the reaction [the compound results in increased expression of MPO protein] (PMID 15734790)
- perflexane inhibits the reaction [the compound results in increased activity of MPO protein] (PMID 20360627)
- Resveratrol inhibits the reaction [the compound results in increased expression of MPO protein] (PMID 15734790)
- zinc protoporphyrin inhibits the reaction [perflexane inhibits the reaction [the compound results in increased activity of MPO protein]] (PMID 20360627)
- 7-(2-(cyclopropylmethoxy)-6-hydroxyphenyl)-5-(3-piperidinyl)-1,4-dihydro-2H-pyrido(2,3-d)(1,3)oxazin-2-one inhibits the reaction [the compound affects the localization of NCF1 protein] (PMID 20190013)
- 7-(2-(cyclopropylmethoxy)-6-hydroxyphenyl)-5-(3-piperidinyl)-1,4-dihydro-2H-pyrido(2,3-d)(1,3)oxazin-2-one inhibits the reaction [[the compound affects the localization of NCF1 protein] which results in increased abundance of Reactive Oxygen Species] (PMID 20190013)
- [the compound affects the localization of NCF1 protein] which results in increased abundance of Reactive Oxygen Species (PMID 20190013)
- atipamezole inhibits the reaction [Dexmedetomidine inhibits the reaction [the compound results in decreased expression of NFE2L2 protein]] (PMID 30597158)
- Dexmedetomidine inhibits the reaction [the compound results in decreased expression of NFE2L2 protein] (PMID 30597158)
- SB 216763 inhibits the reaction [the compound results in decreased expression of NFE2L2 protein] (PMID 30597158)
- the compound promotes the reaction [RELA protein binds to NFKB1 protein] (PMID 27984197)
- Mecamylamine analog inhibits the reaction [Nicotine inhibits the reaction [the compound promotes the reaction [RELA protein binds to NFKB1 protein]]] (PMID 27984197)
- methyllycaconitine analog inhibits the reaction [Nicotine inhibits the reaction [the compound promotes the reaction [RELA protein binds to NFKB1 protein]]] (PMID 27984197)
- Nicotine inhibits the reaction [the compound promotes the reaction [RELA protein binds to NFKB1 protein]] (PMID 27984197)
- 7-(2-(cyclopropylmethoxy)-6-hydroxyphenyl)-5-(3-piperidinyl)-1,4-dihydro-2H-pyrido(2,3-d)(1,3)oxazin-2-one inhibits the reaction [the compound results in increased phosphorylation of and results in increased degradation of NFKBIA protein] (PMID 20190013)
- the compound results in increased phosphorylation of and results in increased degradation of NFKBIA protein (PMID 20190013)
- 7-(2-(cyclopropylmethoxy)-6-hydroxyphenyl)-5-(3-piperidinyl)-1,4-dihydro-2H-pyrido(2,3-d)(1,3)oxazin-2-one inhibits the reaction [the compound results in increased expression of NOS2 mRNA] (PMID 20190013)
- 7-(2-(cyclopropylmethoxy)-6-hydroxyphenyl)-5-(3-piperidinyl)-1,4-dihydro-2H-pyrido(2,3-d)(1,3)oxazin-2-one inhibits the reaction [the compound results in increased expression of NOS2 protein] (PMID 20190013)
- Budesonide inhibits the reaction [the compound results in increased expression of NOS2 mRNA] (PMID 15734790)
- the compound promotes the reaction [Cadmium Chloride results in increased expression of NOS2 mRNA] (PMID 25446329)
- mangiferin inhibits the reaction [[the compound co-treated with TNF protein] results in increased expression of NOS2 mRNA] (PMID 12694877)
- mangiferin inhibits the reaction [[the compound co-treated with TNF protein] results in increased secretion of NOS2 mRNA] (PMID 12694877)
- mangiferin promotes the reaction [[the compound co-treated with TNFB protein] results in increased expression of NOS2 mRNA] (PMID 12694877)
- Nicotine inhibits the reaction [the compound results in increased expression of NOS2 mRNA] (PMID 27984197)
- nilotinib inhibits the reaction [the compound results in increased expression of NOS2 mRNA] (PMID 21473879)
- [the compound co-treated with Rotenone] results in decreased expression of NPAS2 mRNA (PMID 30328585)
- atipamezole inhibits the reaction [Dexmedetomidine inhibits the reaction [the compound results in decreased expression of NQO1 protein]] (PMID 30597158)
- celastrol inhibits the reaction [the compound results in decreased expression of NQO1 mRNA] (PMID 36827925)
- Dexmedetomidine inhibits the reaction [the compound results in decreased expression of NQO1 protein] (PMID 30597158)
- SB 216763 inhibits the reaction [the compound results in decreased expression of NQO1 protein] (PMID 30597158)
- [the compound co-treated with Rotenone] results in decreased expression of NR1D1 mRNA (PMID 30328585)
- [the compound co-treated with Rotenone] results in decreased expression of NR1D1 protein (PMID 30328585)
- the compound inhibits the reaction [Glucose results in increased expression of PDX1 mRNA] (PMID 22558381)
- [the compound co-treated with Rotenone] results in decreased expression of PER1 mRNA (PMID 30328585)
- celastrol inhibits the reaction [the compound results in increased phosphorylation of PIK3R1 protein] (PMID 36827925)
- Budesonide promotes the reaction [the compound results in increased expression of PTGES2 protein] (PMID 15734790)
- Resveratrol inhibits the reaction [the compound results in increased expression of PTGES2 protein] (PMID 15734790)
- Budesonide promotes the reaction [the compound results in increased expression of PTGS1 mRNA] (PMID 15734790)
- Budesonide inhibits the reaction [the compound results in increased expression of PTGS2 mRNA] (PMID 15734790)
- [DuP 697 results in decreased expression of PTGS2] inhibits the reaction [the compound results in increased abundance of Dinoprostone] (PMID 19397918)
- Ibuprofen inhibits the reaction [the compound promotes the reaction [PTGS2 protein results in increased chemical synthesis of Dinoprostone]] (PMID 16997862)
- Ibuprofen inhibits the reaction [the compound results in increased expression of PTGS2 protein] (PMID 16997862)
- the compound promotes the reaction [PTGS2 protein results in increased chemical synthesis of Dinoprostone] (PMID 16997862)
- 7-(2-(cyclopropylmethoxy)-6-hydroxyphenyl)-5-(3-piperidinyl)-1,4-dihydro-2H-pyrido(2,3-d)(1,3)oxazin-2-one inhibits the reaction [the compound results in increased phosphorylation of RELA protein] (PMID 20190013)
- Budesonide inhibits the reaction [the compound results in increased activity of RELA protein] (PMID 15734790)
- celastrol inhibits the reaction [the compound results in increased phosphorylation of RELA protein] (PMID 36827925)
- Budesonide inhibits the reaction [the compound results in increased expression of SELE mRNA] (PMID 15734790)
- Resveratrol affects the reaction [the compound results in increased expression of SELE mRNA] (PMID 15734790)
- Budesonide inhibits the reaction [the compound results in increased expression of SELL mRNA] (PMID 15734790)
- Resveratrol affects the reaction [the compound results in increased expression of SELL mRNA] (PMID 15734790)
- Budesonide inhibits the reaction [the compound results in increased expression of SELP mRNA] (PMID 15734790)
- Resveratrol affects the reaction [the compound results in increased expression of SELP mRNA] (PMID 15734790)
- the compound promotes the reaction [Ethanol results in increased expression of SPP1 protein] (PMID 18703563)
- SB 203580 inhibits the reaction [the compound results in increased expression of TAC4 mRNA] (PMID 22384199)
- SC 514 inhibits the reaction [the compound results in increased expression of TAC4 mRNA] (PMID 22384199)
- SC 514 inhibits the reaction [the compound results in decreased expression of TACR1 mRNA] (PMID 22384199)
- nilotinib inhibits the reaction [the compound results in increased expression of TGFB1 mRNA] (PMID 21473879)
- Budesonide inhibits the reaction [the compound results in increased expression of TIMP1 mRNA] (PMID 15734790)
- Resveratrol affects the reaction [the compound results in increased expression of TIMP1 mRNA] (PMID 15734790)
- Nicotine inhibits the reaction [the compound results in increased expression of TLR4 mRNA] (PMID 27984197)
- TLR4 protein affects the reaction [Rosiglitazone inhibits the reaction [the compound results in increased expression of TNF protein]] (PMID 19451898)
- 2-(4-morpholinyl)-8-phenyl-4H-1-benzopyran-4-one inhibits the reaction [Doxepin inhibits the reaction [the compound results in increased secretion of TNF protein]] (PMID 31743544)
- 7-(2-(cyclopropylmethoxy)-6-hydroxyphenyl)-5-(3-piperidinyl)-1,4-dihydro-2H-pyrido(2,3-d)(1,3)oxazin-2-one inhibits the reaction [the compound results in increased expression of TNF mRNA] (PMID 20190013)
- 7-(2-(cyclopropylmethoxy)-6-hydroxyphenyl)-5-(3-piperidinyl)-1,4-dihydro-2H-pyrido(2,3-d)(1,3)oxazin-2-one inhibits the reaction [the compound results in increased secretion of TNF protein] (PMID 20190013)
- Budesonide inhibits the reaction [the compound results in increased expression of TNF mRNA] (PMID 15734790)
- Budesonide inhibits the reaction [the compound results in increased expression of TNF protein] (PMID 15734790)
- Dexamethasone inhibits the reaction [the compound results in increased expression of TNF protein] (PMID 26089034)
- Doxepin inhibits the reaction [the compound results in increased secretion of TNF protein] (PMID 31743544)
- Edaravone inhibits the reaction [the compound results in increased expression of TNF mRNA] (PMID 12954792)
- Edaravone inhibits the reaction [the compound results in increased expression of TNF protein] (PMID 12954792)
- [the compound co-treated with Tobacco Smoke Pollution] results in increased expression of TNF protein (PMID 33516805)
- the compound results in increased expression of and results in increased secretion of TNF protein (PMID 21561831)
- montelukast inhibits the reaction [the compound results in increased expression of TNF protein] (PMID 26089034)
- Nicotine inhibits the reaction [the compound results in increased expression of TNF mRNA] (PMID 27984197)
- nilotinib inhibits the reaction [the compound results in increased expression of TNF mRNA] (PMID 21473879)
- perflexane inhibits the reaction [the compound results in increased expression of TNF protein] (PMID 20360627)
- Quercetin inhibits the reaction [the compound results in increased expression of TNF mRNA] (PMID 38246289)
- Resveratrol affects the reaction [the compound results in increased expression of TNF mRNA] (PMID 15734790)
- Resveratrol inhibits the reaction [the compound results in increased expression of TNF protein] (PMID 15734790)
- Rosiglitazone inhibits the reaction [the compound results in increased expression of TNF protein] (PMID 19451898)
- Sulfasalazine inhibits the reaction [the compound results in increased expression of TNF protein] (PMID 29731490)
- Vehicle Emissions promotes the reaction [the compound results in increased expression of and results in increased secretion of TNF protein] (PMID 21561831)
- zinc protoporphyrin inhibits the reaction [perflexane inhibits the reaction [the compound results in increased expression of TNF protein]] (PMID 20360627)
- atipamezole inhibits the reaction [Dexmedetomidine inhibits the reaction [the compound results in increased expression of TP53 protein]] (PMID 30597158)
- Dexmedetomidine inhibits the reaction [the compound results in increased expression of TP53 protein] (PMID 30597158)
- SB 216763 inhibits the reaction [the compound results in increased expression of TP53 protein] (PMID 30597158)
- Budesonide inhibits the reaction [the compound results in increased expression of VCAM1 mRNA] (PMID 15734790)
- Resveratrol affects the reaction [the compound results in increased expression of VCAM1 mRNA] (PMID 15734790)

Effects on cell and tissue processes:
- Dexamethasone inhibits the reaction [the compound results in increased alkaline phosphatase activity], in Serum (PMID 26089034)
- the compound results in increased alkaline phosphatase activity, in Serum (PMID 26089034)
- montelukast inhibits the reaction [the compound results in increased alkaline phosphatase activity], in Serum (PMID 26089034)
- the compound results in decreased AMP biosynthetic process, in Blood, Cell Line, Tumor (PMID 29275087)
- the compound results in increased apoptotic chromosome condensation, in Hippocampus, Neurons (PMID 31693917)
- CLIC4 protein affects the reaction [the compound results in increased apoptotic process], in PC12 Cells (PMID 31693917)
- the compound results in increased apoptotic process, in Liver, Hepatocytes (PMID 27432233)
- the compound results in increased apoptotic process, in Blood, Cell Line, Tumor (PMID 29275087)
- the compound results in increased apoptotic process, in PC12 Cells (PMID 31693917)
- MYC protein affects the reaction [the compound results in increased apoptotic process], in PC12 Cells (PMID 31693917)
- [the compound co-treated with Galactosamine] affects bilirubin transport, in Serum (PMID 35838105)
- [[the compound co-treated with Galactosamine] affects bilirubin transport] which results in increased abundance of Bilirubin, in Serum (PMID 35838105)
- purpurin anthraquinone inhibits the reaction [[[the compound co-treated with Galactosamine] affects bilirubin transport] which results in increased abundance of Bilirubin], in Serum (PMID 35838105)
- the compound results in decreased cell population proliferation, in Blood, Cell Line, Tumor (PMID 29275087)
- the compound results in decreased cell population proliferation, in Lymphocytes (PMID 17370240)
- the compound results in decreased cell population proliferation, in Erythrocytes (PMID 17370240)
- the compound results in increased cell population proliferation, in Neutrophils (PMID 17370240)
- the compound results in increased cell population proliferation, in Prefrontal Cortex, Astrocytes (PMID 38246289)
- the compound results in increased cell population proliferation, in CA1 Region, Hippocampal, Astrocytes (PMID 38246289)
- Quercetin inhibits the reaction [the compound results in increased cell population proliferation], in Prefrontal Cortex, Astrocytes (PMID 38246289)
- Quercetin inhibits the reaction [the compound results in increased cell population proliferation], in CA1 Region, Hippocampal, Astrocytes (PMID 38246289)
- the compound results in decreased cell redox homeostasis (PMID 29731490)
- [the compound results in decreased cell redox homeostasis] which results in decreased abundance of Antioxidants (PMID 29731490)
- Sulfasalazine inhibits the reaction [the compound results in decreased cell redox homeostasis] (PMID 29731490)
- Sulfasalazine inhibits the reaction [[the compound results in decreased cell redox homeostasis] which results in decreased abundance of Antioxidants] (PMID 29731490)
- the compound results in decreased cellular metabolic process, in PC12 Cells (PMID 20521854, 31693917)
- the compound results in decreased cellular metabolic process, in Neuroglia, Cell Line, Tumor (PMID 31743544)
- [the compound co-treated with Galactosamine] affects cholesterol metabolic process, in Serum (PMID 35838105)
- [the compound co-treated with Galactosamine] affects cholesterol metabolic process, in Kidney (PMID 35838105)
- [the compound co-treated with Galactosamine] affects cholesterol metabolic process, in Liver (PMID 35838105)
- [[the compound co-treated with Galactosamine] affects cholesterol metabolic process] which results in increased abundance of Cholesterol, in Serum (PMID 35838105)
- [[the compound co-treated with Galactosamine] affects cholesterol metabolic process] which results in increased abundance of Cholesterol, in Kidney (PMID 35838105)
- [[the compound co-treated with Galactosamine] affects cholesterol metabolic process] which results in increased abundance of Cholesterol, in Liver (PMID 35838105)
- purpurin anthraquinone inhibits the reaction [[[the compound co-treated with Galactosamine] affects cholesterol metabolic process] which results in increased abundance of Cholesterol], in Serum (PMID 35838105)
- purpurin anthraquinone inhibits the reaction [[[the compound co-treated with Galactosamine] affects cholesterol metabolic process] which results in increased abundance of Cholesterol], in Kidney (PMID 35838105)
- purpurin anthraquinone inhibits the reaction [[[the compound co-treated with Galactosamine] affects cholesterol metabolic process] which results in increased abundance of Cholesterol], in Liver (PMID 35838105)
- the compound results in decreased cognition, in Fetus (PMID 38246289)
- Quercetin inhibits the reaction [the compound results in decreased cognition], in Fetus (PMID 38246289)
- Dexamethasone inhibits the reaction [the compound results in increased creatine kinase activity], in Serum (PMID 26089034)
- the compound results in increased creatine kinase activity, in Serum (PMID 26089034)
- montelukast inhibits the reaction [the compound results in increased creatine kinase activity], in Serum (PMID 26089034)
- the compound affects creatinine metabolic process, in Serum (PMID 17370240)
- [the compound co-treated with Galactosamine] affects creatinine metabolic process, in Serum (PMID 35838105)
- [[the compound co-treated with Galactosamine] affects creatinine metabolic process] which results in increased abundance of Creatinine, in Serum (PMID 35838105)
- purpurin anthraquinone inhibits the reaction [[[the compound co-treated with Galactosamine] affects creatinine metabolic process] which results in increased abundance of Creatinine], in Serum (PMID 35838105)
- celastrol inhibits the reaction [[the compound results in increased detection of oxidative stress] which results in decreased abundance of Glutathione], in Hepatocytes (PMID 36827925)
- celastrol inhibits the reaction [[the compound results in increased detection of oxidative stress] which results in increased abundance of Malondialdehyde], in Hepatocytes (PMID 36827925)
- the compound results in increased detection of oxidative stress, in Liver (PMID 27432233)
- the compound results in increased detection of oxidative stress, in Mesencephalon (PMID 34624533)
- the compound results in increased detection of oxidative stress, in Hepatocytes (PMID 36827925)
- [the compound results in increased detection of oxidative stress] which results in decreased abundance of Glutathione, in Hepatocytes (PMID 36827925)
- [the compound results in increased detection of oxidative stress] which results in increased abundance of Malondialdehyde, in Hepatocytes (PMID 36827925)
- [the compound results in increased detection of oxidative stress] which results in increased abundance of Nitric Oxide, in Mesencephalon (PMID 34624533)
- [the compound co-treated with Galactosamine] results in increased DNA catabolic process, in Kidney (PMID 35838105)
- [the compound co-treated with Galactosamine] results in increased DNA catabolic process, in Liver (PMID 35838105)
- purpurin anthraquinone inhibits the reaction [[the compound co-treated with Galactosamine] results in increased DNA catabolic process], in Kidney (PMID 35838105)
- purpurin anthraquinone inhibits the reaction [[the compound co-treated with Galactosamine] results in increased DNA catabolic process], in Liver (PMID 35838105)

Compound: lipopolysaccharide, Escherichia coli O111 B4 (MeSH C440499)
